A scenario is the conversion of a defined substrate into a defined product. Each reaction list is pooled over the scenarios named above it and their alternative paths, so a single conversion may use only some of its reactions.

Scenario: AcetylCoA and AcetoacetylCoA to IsopentenylPP
  H2O + Acetyl-CoA + Acetoacetyl-CoA => CoA + H+ + HMG-CoA (EC 2.3.3.10, 4.1.3.5)
  2 NADP + CoA + Mevalonic acid <=> 2 NADPH + 2 H+ + HMG-CoA (EC 1.1.1.34)
  ATP + Mevalonic acid <=> ADP + H+ + 5-phosphomevalonate (EC 2.7.1.36)
  ATP + H+ + 5-phosphomevalonate <=> ADP + 5-diphosphomevalonate (EC 2.7.4.2)
  ATP + 5-diphosphomevalonate => ADP + Phosphate + CO2 + H+ + Isopentenyldiphosphate (EC 4.1.1.33)
  Isopentenyldiphosphate <=> DMAPP (EC 5.3.3.2)
  Isopentenyldiphosphate + DMAPP => PPi + Geranyldiphosphate (EC 2.5.1.1)
  Isopentenyldiphosphate + Geranyldiphosphate => PPi + Farnesyldiphosphate (EC 2.5.1.10)
  Isopentenyldiphosphate + Farnesyldiphosphate => PPi + trans,trans,cis-Geranylgeranyl diphosphate (EC 2.5.1.-)
  7 Isopentenyldiphosphate + trans,trans,cis-Geranylgeranyl diphosphate => 7 PPi + Bactoprenyl diphosphate (EC 2.5.1.31)
  CTP + H+ + 2-C-methyl-D-erythritol4-phosphate <=> PPi + 4--cytidine5-diphospho-2-C-methyl-D-erythritol (EC 2.7.7.60)
  ATP + 4--cytidine5-diphospho-2-C-methyl-D-erythritol <=> ADP + H+ + 2-phospho-4--cytidine5-diphospho-2-C-methyl-D-erythritol (EC 2.7.1.148)
  Pyruvate + H+ + Glyceraldehyde3-phosphate <=> CO2 + 1-deoxy-D-xylulose5-phosphate (EC 2.2.1.7)
  NADP + 2-C-methyl-D-erythritol4-phosphate <=> NADPH + H+ + 1-deoxy-D-xylulose5-phosphate (EC 1.1.1.267)
  CMP + 2-C-methyl-D-erythritol2-4-cyclodiphosphate => 2-phospho-4--cytidine5-diphospho-2-C-methyl-D-erythritol (EC 4.6.1.12)
  NADPH + H+ + 1-Hydroxy-2-methyl-2-butenyl 4-diphosphate => H2O + NADP + Isopentenyldiphosphate (EC 1.17.1.2)
  NADPH + H+ + 1-Hydroxy-2-methyl-2-butenyl 4-diphosphate => H2O + NADP + DMAPP (EC 1.17.1.2)
  NADH + H+ + 1-Hydroxy-2-methyl-2-butenyl 4-diphosphate => H2O + NAD + DMAPP (EC 1.17.1.2)
  NADH + H+ + 1-Hydroxy-2-methyl-2-butenyl 4-diphosphate => H2O + NAD + Isopentenyldiphosphate (EC 1.17.1.2)

Scenarios: AcetylCoA to AcetoacetylCoA; FarnesylPP to UndecaprenylPP; IsopentenylPP to DimethylallylPP (3 paths)
  2 Acetyl-CoA <=> CoA + Acetoacetyl-CoA (EC 2.3.1.9)
  H2O + Acetyl-CoA + Acetoacetyl-CoA => CoA + H+ + HMG-CoA (EC 2.3.3.10, 4.1.3.5)
  2 NADP + CoA + Mevalonic acid <=> 2 NADPH + 2 H+ + HMG-CoA (EC 1.1.1.34)
  ATP + Mevalonic acid <=> ADP + H+ + 5-phosphomevalonate (EC 2.7.1.36)
  ATP + H+ + 5-phosphomevalonate <=> ADP + 5-diphosphomevalonate (EC 2.7.4.2)
  ATP + 5-diphosphomevalonate => ADP + Phosphate + CO2 + H+ + Isopentenyldiphosphate (EC 4.1.1.33)
  Isopentenyldiphosphate <=> DMAPP (EC 5.3.3.2)
  Isopentenyldiphosphate + DMAPP => PPi + Geranyldiphosphate (EC 2.5.1.1)
  Isopentenyldiphosphate + Geranyldiphosphate => PPi + Farnesyldiphosphate (EC 2.5.1.10)
  Isopentenyldiphosphate + Farnesyldiphosphate => PPi + trans,trans,cis-Geranylgeranyl diphosphate (EC 2.5.1.-)
  7 Isopentenyldiphosphate + trans,trans,cis-Geranylgeranyl diphosphate => 7 PPi + Bactoprenyl diphosphate (EC 2.5.1.31)
  CTP + H+ + 2-C-methyl-D-erythritol4-phosphate <=> PPi + 4--cytidine5-diphospho-2-C-methyl-D-erythritol (EC 2.7.7.60)
  ATP + 4--cytidine5-diphospho-2-C-methyl-D-erythritol <=> ADP + H+ + 2-phospho-4--cytidine5-diphospho-2-C-methyl-D-erythritol (EC 2.7.1.148)
  Pyruvate + H+ + Glyceraldehyde3-phosphate <=> CO2 + 1-deoxy-D-xylulose5-phosphate (EC 2.2.1.7)
  NADP + 2-C-methyl-D-erythritol4-phosphate <=> NADPH + H+ + 1-deoxy-D-xylulose5-phosphate (EC 1.1.1.267)
  CMP + 2-C-methyl-D-erythritol2-4-cyclodiphosphate => 2-phospho-4--cytidine5-diphospho-2-C-methyl-D-erythritol (EC 4.6.1.12)
  NADPH + H+ + 1-Hydroxy-2-methyl-2-butenyl 4-diphosphate => H2O + NADP + Isopentenyldiphosphate (EC 1.17.1.2)
  NADPH + H+ + 1-Hydroxy-2-methyl-2-butenyl 4-diphosphate => H2O + NADP + DMAPP (EC 1.17.1.2)
  NADH + H+ + 1-Hydroxy-2-methyl-2-butenyl 4-diphosphate => H2O + NAD + DMAPP (EC 1.17.1.2)
  NADH + H+ + 1-Hydroxy-2-methyl-2-butenyl 4-diphosphate => H2O + NAD + Isopentenyldiphosphate (EC 1.17.1.2)

Scenarios: GeranylPP and IsopentenylPP to FarnesylPP (3 paths); IsopentenylPP and DimethylallylPP to GeranylPP (9 paths); Pyruvate and Glyceraldehyde3P to DimethylallylPP (2 paths)
  2 Acetyl-CoA <=> CoA + Acetoacetyl-CoA (EC 2.3.1.9)
  H2O + Acetyl-CoA + Acetoacetyl-CoA => CoA + H+ + HMG-CoA (EC 2.3.3.10, 4.1.3.5)
  2 NADP + CoA + Mevalonic acid <=> 2 NADPH + 2 H+ + HMG-CoA (EC 1.1.1.34)
  ATP + Mevalonic acid <=> ADP + H+ + 5-phosphomevalonate (EC 2.7.1.36)
  ATP + H+ + 5-phosphomevalonate <=> ADP + 5-diphosphomevalonate (EC 2.7.4.2)
  ATP + 5-diphosphomevalonate => ADP + Phosphate + CO2 + H+ + Isopentenyldiphosphate (EC 4.1.1.33)
  Isopentenyldiphosphate + DMAPP => PPi + Geranyldiphosphate (EC 2.5.1.1)
  Isopentenyldiphosphate + Geranyldiphosphate => PPi + Farnesyldiphosphate (EC 2.5.1.10)
  Isopentenyldiphosphate + Farnesyldiphosphate => PPi + trans,trans,cis-Geranylgeranyl diphosphate (EC 2.5.1.-)
  7 Isopentenyldiphosphate + trans,trans,cis-Geranylgeranyl diphosphate => 7 PPi + Bactoprenyl diphosphate (EC 2.5.1.31)
  CTP + H+ + 2-C-methyl-D-erythritol4-phosphate <=> PPi + 4--cytidine5-diphospho-2-C-methyl-D-erythritol (EC 2.7.7.60)
  ATP + 4--cytidine5-diphospho-2-C-methyl-D-erythritol <=> ADP + H+ + 2-phospho-4--cytidine5-diphospho-2-C-methyl-D-erythritol (EC 2.7.1.148)
  Pyruvate + H+ + Glyceraldehyde3-phosphate <=> CO2 + 1-deoxy-D-xylulose5-phosphate (EC 2.2.1.7)
  NADP + 2-C-methyl-D-erythritol4-phosphate <=> NADPH + H+ + 1-deoxy-D-xylulose5-phosphate (EC 1.1.1.267)
  CMP + 2-C-methyl-D-erythritol2-4-cyclodiphosphate => 2-phospho-4--cytidine5-diphospho-2-C-methyl-D-erythritol (EC 4.6.1.12)
  NADPH + H+ + 1-Hydroxy-2-methyl-2-butenyl 4-diphosphate => H2O + NADP + Isopentenyldiphosphate (EC 1.17.1.2)
  NADPH + H+ + 1-Hydroxy-2-methyl-2-butenyl 4-diphosphate => H2O + NADP + DMAPP (EC 1.17.1.2)
  NADH + H+ + 1-Hydroxy-2-methyl-2-butenyl 4-diphosphate => H2O + NAD + DMAPP (EC 1.17.1.2)
  NADH + H+ + 1-Hydroxy-2-methyl-2-butenyl 4-diphosphate => H2O + NAD + Isopentenyldiphosphate (EC 1.17.1.2)

Scenario: Pyruvate and Glyceraldehyde3P to IsopentenylPP (2 paths)
  2 Acetyl-CoA <=> CoA + Acetoacetyl-CoA (EC 2.3.1.9)
  H2O + Acetyl-CoA + Acetoacetyl-CoA => CoA + H+ + HMG-CoA (EC 2.3.3.10, 4.1.3.5)
  2 NADP + CoA + Mevalonic acid <=> 2 NADPH + 2 H+ + HMG-CoA (EC 1.1.1.34)
  ATP + Mevalonic acid <=> ADP + H+ + 5-phosphomevalonate (EC 2.7.1.36)
  ATP + H+ + 5-phosphomevalonate <=> ADP + 5-diphosphomevalonate (EC 2.7.4.2)
  ATP + 5-diphosphomevalonate => ADP + Phosphate + CO2 + H+ + Isopentenyldiphosphate (EC 4.1.1.33)
  Isopentenyldiphosphate + DMAPP => PPi + Geranyldiphosphate (EC 2.5.1.1)
  Isopentenyldiphosphate + Geranyldiphosphate => PPi + Farnesyldiphosphate (EC 2.5.1.10)
  Isopentenyldiphosphate + Farnesyldiphosphate => PPi + trans,trans,cis-Geranylgeranyl diphosphate (EC 2.5.1.-)
  7 Isopentenyldiphosphate + trans,trans,cis-Geranylgeranyl diphosphate => 7 PPi + Bactoprenyl diphosphate (EC 2.5.1.31)
  CTP + H+ + 2-C-methyl-D-erythritol4-phosphate <=> PPi + 4--cytidine5-diphospho-2-C-methyl-D-erythritol (EC 2.7.7.60)
  ATP + 4--cytidine5-diphospho-2-C-methyl-D-erythritol <=> ADP + H+ + 2-phospho-4--cytidine5-diphospho-2-C-methyl-D-erythritol (EC 2.7.1.148)
  Pyruvate + H+ + Glyceraldehyde3-phosphate <=> CO2 + 1-deoxy-D-xylulose5-phosphate (EC 2.2.1.7)
  NADP + 2-C-methyl-D-erythritol4-phosphate <=> NADPH + H+ + 1-deoxy-D-xylulose5-phosphate (EC 1.1.1.267)
  CMP + 2-C-methyl-D-erythritol2-4-cyclodiphosphate => 2-phospho-4--cytidine5-diphospho-2-C-methyl-D-erythritol (EC 4.6.1.12)
  NADPH + H+ + 1-Hydroxy-2-methyl-2-butenyl 4-diphosphate => H2O + NADP + Isopentenyldiphosphate (EC 1.17.1.2)
  NADH + H+ + 1-Hydroxy-2-methyl-2-butenyl 4-diphosphate => H2O + NAD + Isopentenyldiphosphate (EC 1.17.1.2)

These steps belong to the SEED subsystem Isoprenoid Biosynthesis.